Organism: Arabidopsis thaliana
Cofactors: Mg2+
EC: 1.1.1.40

Function:
The chloroplastic ME isoform decarboxylates malate shuttled from neighboring mesophyll cells. The CO(2) released is then refixed by ribulose-bisphosphate carboxylase. This pathway eliminates the photorespiratory loss of CO(2) that occurs in most plants (By similarity).

Reactions catalysed:
Malate  + NADP => Pyruvate + Carbon dioxide + NADPH + Hydrogen Ion
Malate  + NADP => pyruvate + Carbon dioxide + NADPH + Hydrogen Ion

Enzyme or complex: NADP-dependent malic enzyme 4 (NADP-dependent malic enzyme 4, chloroplastic, NADP-ME4, UniProt Q9CA83)